A KEGG ortholog group

[Pathways]
* Two-component system (map02020)

The ortholog described above: putative sodium/glutamine symporter
KEGG ortholog K11626
Symbol: glnT

[Genes in model organisms]
* Bacillus subtilis subsp. subtilis 168: glnT

[Cross-references]
* COG: COG1115
* TC: 2.A.25

[References]
* Satomura T et al. Enhancement of glutamine utilization in Bacillus subtilis through the GlnK-GlnL two-component regulatory system. J Bacteriol 187:4813-21 (2005) PMID:15995196 [Bacillus]
